Regulatory module: Module M32: DNA repair
Species: Bacillus subtilis subsp. subtilis str. 168
Database: Abasy Atlas
Enriched processes: DNA repair (GO:0006281, q = 4.8e-03); base-excision repair (GO:0006284, q = 3.3e-02); nucleotide-excision repair (GO:0006289, q = 4.4e-02)
Method: natural decomposition of the regulatory network into locally independent modules

Genes:
- adaA: bifunctional transcriptional activator/DNA repair enzyme AdaA
- adaB: methylated-dna--protein-cysteine methyltransferase
- alkA: DNA-3-methyladenine glycosylase
